A lipid-related gene of Rattus norvegicus (LIPID MAPS Proteome Database).

Summary: plays a role in N-linked oligosaccharide biosynthesis [RGD, Feb 2006]
KEGG pathways: Galactose metabolism; Glycosaminoglycan biosynthesis - keratan sulfate; Glycosphingolipid biosynthesis - lacto and neolacto series; Glycosphingolipid biosynthesis, neolacto-series, LacCer => nLc4Cer; Metabolic pathways; N-Glycan biosynthesis; N-glycan biosynthesis, complex type; Other types of O-glycan biosynthesis
Reactome pathways: Asparagine N-linked glycosylation; Disease; Fertilization; Glycogen storage diseases; Glycosaminoglycan metabolism; Interaction With The Zona Pellucida; Keratan sulfate biosynthesis; Keratan sulfate/keratin metabolism; MPS I - Hurler syndrome; MPS II - Hunter syndrome; MPS IIIA - Sanfilippo syndrome A; MPS IIIB - Sanfilippo syndrome B; MPS IIIC - Sanfilippo syndrome C; MPS IIID - Sanfilippo syndrome D; MPS IV - Morquio syndrome A; MPS IV - Morquio syndrome B; MPS IX - Natowicz syndrome; MPS VI - Maroteaux-Lamy syndrome; MPS VII - Sly syndrome; Metabolism; Metabolism of carbohydrates; Metabolism of proteins; Mucopolysaccharidoses; Myoclonic epilepsy of Lafora; N-Glycan antennae elongation; N-glycan antennae elongation in the medial/trans-Golgi; Post-translational protein modification; Pre-NOTCH Expression and Processing; Pre-NOTCH Processing in Golgi; Reproduction; Signal Transduction; Signaling by NOTCH; Transport to the Golgi and subsequent modification
GO function: N-acetyllactosamine synthase activity (IEA); beta-N-acetylglucosaminylglycopeptide beta-1,4-galactosyltransferase activity (IEA); lactose synthase activity (IEA); manganese ion binding (IEA)
GO process: acute inflammatory response (IEA); angiogenesis involved in wound healing (IEA); binding of sperm to zona pellucida (IEA); branching morphogenesis of an epithelial tube (IEA); cell adhesion (IEA); development of secondary sexual characteristics (IEA); epithelial cell development (IEA); extracellular matrix organization (IEA); galactose metabolic process (IEA); lactose biosynthetic process (IEA); leukocyte migration (IEA); mammary gland development (IEA); negative regulation of cell proliferation (IEA); penetration of zona pellucida (IEA); positive regulation of apoptotic process involved in mammary gland involution (IEA); positive regulation of epithelial cell proliferation involved in wound healing (IEA); protein N-linked glycosylation (IEA); regulation of acrosome reaction (IEA); regulation of cellular component movement (IEA)
GO component: Golgi trans cisterna (IEA); basolateral plasma membrane (IEA); brush border membrane (IEA); desmosome (IEA); external side of plasma membrane (IEA); extracellular space (IEA); extracellular vesicular exosome (IEA); glycocalyx (IEA)
Domains: Beta-1,4-galactosyltransferase; Galactosyltransferase, C-terminal; Galactosyltransferase, N-terminal; Nucleotide-diphospho-sugar transferases

This is B4galt1, UDP-Gal:betaGlcNAc beta 1,4- galactosyltransferase, polypeptide 1 (Rattus norvegicus).